MNXR192919: reaction in the MetaNetX namespace

Reaction: 4alpha-formyl-5alpha-cholest-7-en-3beta-ol + 2 a reduced b-type cytochrome + O2 = 3beta-Hydroxy-5alpha-cholest-7-ene-4alpha-carboxylate + 2 an oxidized b-type cytochrome + H2O
Not balanced or not checked.
Compounds:
- 4alpha-formyl-5alpha-cholest-7-en-3beta-ol (MNXM1132200; metacycM:CPD-22764), C28H46O2, charge 0, SMILES CC(C)CCC[C@@H](C)[C@H]1CC[C@H]2C3=CC[C@H]4[C@H](C=O)[C@@H](O)CC[C@]4(C)[C@H]3CC[C@]12C
- a reduced b-type cytochrome (MNXM726611; metacycM:Cytochromes-B-Reduced), C34H30FeN4O4*, charge -2, SMILES [*][Fe-2]123N4C5=CC6=[N+]1C(=CC1=C(C=C)C(C)=C(C=C7C(C)=C(CCC(=O)[O-])C(=[N+]72)C=C4C(CCC(=O)[O-])=C5C)N13)C(C)=C6C=C
- O2 (MNXM735438; chebi:15379), O2, charge 0, SMILES O=O
- 3beta-Hydroxy-5alpha-cholest-7-ene-4alpha-carboxylate (MNXM36970; chebi:1720), C28H46O3, charge 0, SMILES CC(C)CCC[C@@H](C)[C@H]1CC[C@H]2C3=CC[C@H]4[C@H](C(=O)O)[C@@H](O)CC[C@]4(C)[C@H]3CC[C@]12C
- an oxidized b-type cytochrome (MNXM726594; metacycM:Cytochromes-B-Oxidized), C34H30FeN4O4*, charge -1, SMILES [*][Fe-]123N4C5=CC6=[N+]1C(=CC1=C(C=C)C(C)=C(C=C7C(C)=C(CCC(=O)[O-])C(=[N+]72)C=C4C(CCC(=O)[O-])=C5C)N13)C(C)=C6C=C
- H2O (WATER; mnx:WATER), H2O, charge 0, SMILES [H]O[H]

The same reaction in each source database:
- MetaCyc RXN-21164: 4alpha-formyl-5alpha-cholest-7-en-3beta-ol + 2 a ferrocytochrome b5 + dioxygen + H+ => 4alpha-carboxy-5alpha-cholest-7-en-3beta-ol + 2 a ferricytochrome b5 + H2O
